OXA1L: pathway-derived functional interactions
Reactome functional interaction network. Organism: Homo sapiens.

- OXA1L is acted on by [catalysis, same complex, shared input] AURKAIP1, CHCHD1, DAP3, ERAL1, KGD4, MRPS10, MRPS11, MRPS12, MRPS14, MRPS15, MRPS16, MRPS17, MRPS18A, MRPS18B, MRPS18C, MRPS2, MRPS21, MRPS22, MRPS23, MRPS24, MRPS25, MRPS26, MRPS27, MRPS28, MRPS30, MRPS31, MRPS33, MRPS34, MRPS35, MRPS5, MRPS6, MRPS7, MRPS9, PTCD3.
- OXA1L is acted on by [catalysis, shared input] MTIF2, MTIF3.
- OXA1L is functionally linked, without direction, to [same complex, shared input] GFM1, GFM2, MRPL58, MRRF, MTRF1L, TUFM.
- OXA1L is functionally linked, without direction, to [same complex] GADD45GIP1, MRPL1, MRPL10, MRPL11, MRPL12, MRPL13, MRPL14, MRPL15, MRPL16, MRPL17, MRPL18, MRPL19, MRPL2, MRPL20, MRPL21, MRPL22, MRPL23, MRPL24, MRPL27, MRPL28, MRPL3, MRPL30, MRPL32, MRPL33, MRPL34, MRPL35, MRPL36, MRPL37, MRPL38, MRPL39, MRPL4, MRPL40, MRPL41, MRPL42, MRPL43, MRPL44, MRPL45, MRPL46, MRPL47, MRPL48, MRPL49, MRPL50, MRPL51, MRPL52, MRPL53, MRPL54, MRPL55, MRPL57, MRPL9, TMEM126A.